ARC1 (SGD:S000003073)
GO-CAM causal activity model. Organism: Saccharomyces cerevisiae S288C.

Annotated activities:
- ARC1 has aminoacyl-tRNA deacylase activity [PMID 40274265]
- ARC1 has enzyme activator activity [PMID 11069915]
- ARC1 acts in tRNA aminoacylation for protein translation [PMID 9659920]
- ARC1 has phosphatidylinositol-3,5-bisphosphate binding [PMID 16343487]
- ARC1 has phosphatidylinositol-3-phosphate binding [PMID 16343487]
- ARC1 has tRNA binding [PMID 11726524]
Other statements:
- ARC1 (located in cytoplasm) [PMID 11726524]
- ARC1 (located in cytoplasmic stress granule) [PMID 26777405]
- ARC1 (part of methionyl glutamyl tRNA synthetase complex) [PMID 9659920]